Rnf31: innate immunity interactions
Curated in InnateDB. Organism: Mus musculus.

- Complex of 4 interactors (physical association). anti bait coimmunoprecipitation, B cell, B-lymphoma cell line, PMID 20614026
- Rnf31 interacts with Cebpd (physical association; Rnf31 dna). chromatin immunoprecipitation array, macrophage, bone marrow, PMID 19270711
- Stat4 interacts with Rnf31 (transcriptional regulation; Rnf31 dna). chromatin immunoprecipitation array, CD4-positive helper T cell, PMID 19710469